Codonocarpine
KEGG compound C10582

Properties
Formula: C26H31N3O5
Exact mass: 465.2264
Mol weight: 465.54

Cross-references
CAS: 33442-48-7
PubChem: 12765
ChEBI: 3804
KNApSAcK: C00002326
NIKKAJI: J17.444K
